Reaction: 5alpha-dihydrotestosterone sulfate [side 1] = 5alpha-dihydrotestosterone sulfate [side 2]
Mass and charge balanced. Transport between compartments.
Compounds:
- 5alpha-dihydrotestosterone sulfate (MNXM726151; chebi:136982), C19H29O5S, charge -1, SMILES C[C@]12CCC(=O)C[C@@H]1CC[C@@H]1[C@@H]2CC[C@]2(C)[C@@H](OS(=O)(=O)[O-])CC[C@@H]12

The same reaction in each source database:
- BiGG: 5alpha-Dihydrotestosterone sulfate [extracellular] = 5alpha-Dihydrotestosterone sulfate [cytosol]
- BiGG: 5alpha-Dihydrotestosterone sulfate [model boundary] = 5alpha-Dihydrotestosterone sulfate [extracellular]
- VMH: 5alpha-Dihydrotestosterone sulfate [cytosol] => 5alpha-Dihydrotestosterone sulfate [extracellular]

Names: Sulfonated testosterone transport; 5alpha-Dihydrotestosterone sulfate exchange

Source identifiers: BiGG 5ADTSTSTERONESte, BiGG EX_5adtststerones_e, VMH 5ADTSTSTERONESte
MetaNetX MNXR95059
